MNXR165978: isoflavone 2'-hydroxylase

Reaction: reduced [NADPH--hemoprotein reductase] + O2 + a 2'-unsubstituted isoflavone = oxidized [NADPH--hemoprotein reductase] + a 2'-hydroxyisoflavone + H2O
Not balanced or not checked.
Compounds:
- reduced [NADPH--hemoprotein reductase] (MNXM1090405; rheaG:11964)
- O2 (MNXM735438; chebi:15379), O2, charge 0, SMILES O=O
- a 2'-unsubstituted isoflavone (MNXM742063; chebi:136891), C15HO2*9, charge 0, SMILES [*]C1=C([*])C([*])=C([*])C(C2=C([*])OC3=C([*])C([*])=C([*])C([*])=C3C2=O)=C1
- oxidized [NADPH--hemoprotein reductase] (MNXM1090406; rheaG:11965)
- a 2'-hydroxyisoflavone (MNXM734517; chebi:28206), C15HO3*9, charge 0, SMILES [*]C1=C(C2=C(O)C([*])=C([*])C([*])=C2[*])C(=O)C2=C([*])C([*])=C([*])C([*])=C2O1
- H2O (WATER; mnx:WATER), H2O, charge 0, SMILES [H]O[H]
EC numbers: 1.14.14.90 (isoflavone 2'-hydroxylase)

The same reaction in each source database:
- Rhea 18849: a 2'-unsubstituted isoflavone + reduced [NADPH--hemoprotein reductase] + O2 = a 2'-hydroxyisoflavone + oxidized [NADPH--hemoprotein reductase] + H2O + H(+)
